CTP biosynthesis via salvage pathway in Clostridium botulinum (strain 657 / Type Ba4)

Class: Pyrimidine metabolism

Sub-pathway: CTP from cytidine
Step 1 of 3: Uridine kinase, gene udk (CLJ_B2784), UniProt C3L140, EC 2.7.1.48
  uridine + ATP = UMP + ADP + H(+) [RHEA:16825]
  cytidine + ATP = CMP + ADP + H(+) [RHEA:24674]
  Location: Cytoplasm
  Evidence for the pathway: by sequence model
